CENPT: pathway-derived functional interactions
Reactome functional interaction network. Organism: Homo sapiens.

- CENPT is acted on by [catalysis, same complex, shared input] PLK1.
- CENPT is acted on by [catalysis] CCNB1, CCNB2, CDK1, ESPL1.
- CENPT is functionally linked, without direction, to [same complex, same reaction, shared input] CDC42, DIAPH2.
- CENPT is functionally linked, without direction, to [same complex, shared input] AHCTF1, AURKB, B9D2, BIRC5, BUB1, BUB1B, BUB3, CDC20, CDCA5, CDCA8, CENPA, CENPC, CENPE, CENPF, CENPH, CENPI, CENPK, CENPL, CENPM, CENPN, CENPO, CENPP, CENPQ, CENPS, CENPU, CKAP5, CLASP1, CLASP2, CLIP1, DSN1, DYNC1H1, DYNC1I1, DYNC1I2, DYNC1LI1, DYNC1LI2, DYNLL1, DYNLL2, EML4, ERCC6L, H4C1, HJURP, INCENP, ITGB3BP, KIF18A, KIF2A, KIF2B, KIF2C, KNL1, KNTC1, MAD1L1, MAD2L1, MAPRE1, MIS12, MIS18A, MIS18BP1, NDC80, NDE1, NDEL1, NPM1, NSL1, NUDC, NUF2, NUP107, NUP133, NUP160, NUP37, NUP43, NUP85, NUP98, OIP5, PAFAH1B1, PDS5A, PDS5B, PMF1, PPP1CC, RAD21, RANBP2, RANGAP1, RBBP4, RBBP7, RCC2, RPS27, RSF1, RUVBL1, SEC13, SEH1L, SGO1, SGO2, SKA1, SKA2, SMARCA5, SMC1A, SMC3, SPC24, SPC25, SPDL1, STAG1, STAG2, TAOK1, WAPL, XPO1, ZW10, ZWILCH, ZWINT.
- CENPT is functionally linked, without direction, to [same complex] CENPW, CENPX.